Metabolic mechanisms and functions of immune cells
Lactate-mediated metabolic reprogramming of tumor-associated macrophages: implications for tumor progression and therapeutic potential. Xiaohan Jin, et al. Front Immunol. 2025;16(NA). PMC12106438, F1

Metabolic mechanisms and functions of immune cells. Anti-tumor immune cells, such as effector T cells (including CD8+ T cells), NK cells, and M1-like macrophages, primarily rely on glycolysis for rapid energy supply to meet their high activity and quick response demands. Glycolysis not only supports ATP production but also provides intermediates for biosynthesis, enabling the secretion of pro-inflammatory cytokines like IFN-γ, IL-1β, and IL-6, which are crucial for tumor elimination and immune activation. In contrast, pro-tumor immune cells, including Tregs and M2-like macrophages, utilize OXPHOS as their dominant metabolic pathway. OXPHOS efficiently generates energy to sustain long-term immunosuppressive functions, facilitating the production of anti-inflammatory cytokines such as IL-10, TGF-β, and IL-35, which promote tumor progression and immune evasion. These metabolic adaptations reflect the functional specialization of immune cells within the TME. (Created with BioRender.com)
